Automatic matches of the figure's words to Homo sapiens gene names (unchecked): IRS1, GRB2, EIF4E, RPS6, ELF2, PAIP1, ELF3, MT-TA, PAIP2, ELF4

Caption: IPA “regulation of eIF4 and p70S6K signaling” pathway relevant to NRF target genes. Entrez Gene IDs of 2,470 NRF1 target genes were imported into the Core Analysis tool of IPA. It extracted the “Regulation of eIF4 and p70S6K signaling” pathway as the second rank significant pathway as listed in . NRF1 target genes are highlighted by red.
Paper: Pathway Analysis of ChIP-Seq-Based NRF1 Target Genes Suggests a Logical Hypothesis of their Involvement in the Pathogenesis of Neurodegenerative Diseases. Jun-ichi Satoh, et al. Gene Regul Syst Bio. 2013;7:139-152. PMC3825669, F6
Pathway figure: IPA “regulation of eIF4 and p70S6K signaling” pathway relevant to NRF target genes
